Pathway figure: Putative phenylpropanoid biosynthesis metabolic pathway of E
Paper: Supplementary UV-B Radiation Effects on Photosynthetic Characteristics and Important Secondary Metabolites in Eucommia ulmoides Leaves. Siqiu Xiao, et al. Int J Mol Sci. 2023 May;24(9). PMC10178938, F5

Caption: The putative phenylpropanoid biosynthesis metabolic pathway of E. ulmoides was constructed based on KEGG annotation. These unigenes are distributed in the rectangular boxes in the figure. Red indicates the key up-regulated genes associated with the lignin metabolic pathway, purple indicates down-regulated genes, and white indicates both up-regulated genes and down-regulated genes
